HOTAIRM1 working mechanism
The long noncoding RNA HOTAIRM1 controlled by AML1 enhances glucocorticoid resistance by activating RHOA/ROCK1 pathway through suppressing ARHGAP18. Liang Liang, et al. Cell Death Dis. 2021 Jul;12(7):702. PMC8280127, F8

The transcription of HOTAIRM1 is regulated by the binding of AML1 to its promoter region. As a trans factor, HOTAIRM1 inhibits the transcription of ARHGAP18 in the nucleus in two ways: (1) It binds to the chromatin site downstream of ARHGAP18 gene to inhibit the transcription of ARHGAP18. HOTAIRM1 may interact with other proteins to form a complex. (2) It binds to the AML1 protein to keep AML1 away from its target chromatin region, thereby preventing the gene transcription activity of AML1. After the transcription of ARHGAP18 is suppressed, its protein expression level is decreased, which increases the active form of RhoA-GTP and activates the RHOA/ROCK1 signaling pathway. Subsequently, the increase of the antiapoptotic gene BCL2 and the decrease of the proapoptotic gene BCL2L11 eventually lead to the decrease of apoptosis.

Possible Homo sapiens genes, matched automatically to the figure's text: ARHGAP18, RHOA, BCL2, HOTAIRM1, ROCK1, BCL2L11
Possible Mus musculus genes, matched automatically to the figure's text: Arhgap18, Rhoa, Bcl2, Hotairm1, Rock1, Bcl2l11
